Curated chemical-gene interactions, Comparative Toxicogenomics Database
Organism: Mus musculus

The compound deficiency results in decreased activity of protein:
- Aco2 (PMID 12548706)

The compound affects the secretion of protein:
- Ins1 (PMID 9366569)

The compound results in increased activity of protein:
- Kcnq2 (PMID 15634793)

The compound results in increased secretion of protein alternative form:
- Pdyn (PMID 17670969)

The compound deficiency results in decreased expression of mRNA:
- Sod2 (PMID 12548706)

Interactions in context:
- ABCC8 protein results in increased transport of the compound (PMID 10022826)
- [the compound deficiency results in decreased activity of ACO2 protein] which results in decreased reduction of thiazolyl blue (PMID 12548706)
- bisphenol A inhibits the reaction [the compound results in increased expression of BDNF mRNA] (PMID 15527870)
- DDT inhibits the reaction [the compound results in increased expression of BDNF mRNA] (PMID 15527870)
- Diethylstilbestrol inhibits the reaction [the compound results in increased expression of BDNF mRNA] (PMID 15527870)
- [Permethrin co-treated with DDT co-treated with Diethylstilbestrol] inhibits the reaction [the compound results in increased expression of BDNF mRNA] (PMID 15527870)
- Permethrin inhibits the reaction [the compound results in increased expression of BDNF mRNA] (PMID 15527870)
- Pyrethrins inhibits the reaction [the compound results in increased expression of BDNF mRNA] (PMID 15527870)
- NPY protein inhibits the reaction [CALCA protein affects the susceptibility to the compound] (PMID 18055875)
- rimabotulinumtoxinB inhibits the reaction [[the compound co-treated with Calcium] results in increased secretion of CALCA protein] (PMID 17666428)
- Diclofenac inhibits the reaction [EDN1 protein results in decreased transport of the compound] (PMID 15083534)
- EDN1 protein results in decreased transport of the compound (PMID 15083534)
- bisphenol A inhibits the reaction [the compound results in increased expression of FOS mRNA] (PMID 15527870)
- DDT inhibits the reaction [the compound results in increased expression of FOS mRNA] (PMID 15527870)
- Diethylstilbestrol inhibits the reaction [the compound results in increased expression of FOS mRNA] (PMID 15527870)
- [Permethrin co-treated with DDT co-treated with Diethylstilbestrol] inhibits the reaction [the compound results in increased expression of FOS mRNA] (PMID 15527870)
- Permethrin inhibits the reaction [the compound results in increased expression of FOS mRNA] (PMID 15527870)
- Pyrethrins inhibits the reaction [the compound results in increased expression of FOS mRNA] (PMID 15527870)
- KCNC1 protein affects the transport of the compound (PMID 18023363)
- 6-cyano-4-(N-ethylsulfonyl-N-methylamino)-3-hydroxy-2,2-dimethylchromane inhibits the reaction [[KCNQ1 protein binds to KCNE3 protein] which affects the transport of the compound] (PMID 11527966)
- [KCNQ1 protein binds to KCNE3 protein] which affects the transport of the compound (PMID 11527966)
- KCNJ10 protein affects the transport of the compound (PMID 18023363)
- 2,4-Dinitrophenol promotes the reaction [KCNJ11 protein results in increased transport of the compound] (PMID 15949470)
- Glyburide inhibits the reaction [2,4-Dinitrophenol promotes the reaction [KCNJ11 protein results in increased transport of the compound]] (PMID 15949470)
- KCNJ11 protein results in increased transport of the compound (PMID 10022826, 15949470, 18420708)
- Pinacidil promotes the reaction [KCNJ11 protein results in increased transport of the compound] (PMID 18420708)
- Carbonyl Cyanide p-Trifluoromethoxyphenylhydrazone inhibits the reaction [KCNJ12 protein results in increased transport of the compound] (PMID 12118013)
- KCNJ12 protein results in increased transport of the compound (PMID 12118013)
- Sodium Azide inhibits the reaction [KCNJ12 protein results in increased transport of the compound] (PMID 12118013)
- KCNJ16 protein affects the transport of the compound (PMID 18023363)
- KCNJ2 protein results in increased transport of the compound (PMID 12118013)
- Ethosuximide inhibits the reaction [[KCNJ3 protein binds to KCNJ6 protein] which results in increased transport of the compound] (PMID 18977371)
- Fluoxetine inhibits the reaction [[KCNJ3 protein co-treated with KCNJ5 protein] results in increased transport of the compound] (PMID 12684268)
- Fluoxetine inhibits the reaction [[KCNJ3 protein co-treated with KCNJ6 protein] results in increased transport of the compound] (PMID 12684268)
- [KCNJ3 protein binds to KCNJ6 protein] which results in increased transport of the compound (PMID 18977371)
- [KCNJ3 protein co-treated with KCNJ5 protein] results in increased transport of the compound (PMID 12684268)
- [KCNJ3 protein co-treated with KCNJ6 protein] results in increased transport of the compound (PMID 12684268)
- Barium inhibits the reaction [KCNJ4 protein results in increased transport of the compound] (PMID 17091215)
- Carbonyl Cyanide p-Trifluoromethoxyphenylhydrazone inhibits the reaction [KCNJ4 protein results in increased transport of the compound] (PMID 12118013)
- KCNJ4 protein results in increased transport of the compound (PMID 12118013, 17091215)
- Sodium Azide inhibits the reaction [KCNJ4 protein results in increased transport of the compound] (PMID 12118013)
- Fluoxetine inhibits the reaction [KCNJ6 protein results in increased transport of the compound] (PMID 12684268)
- KCNJ6 protein results in increased transport of the compound (PMID 12684268)
- Barium inhibits the reaction [KCNK1 protein results in increased transport of the compound] (PMID 16847696)
- KCNK1 protein results in increased transport of the compound (PMID 16847696)
- Quinidine affects the reaction [KCNK1 protein results in increased transport of the compound] (PMID 16847696)
- KCNMA1 protein results in increased transport of the compound (PMID 16020453)
- 10,10-bis(4-pyridinylmethyl)-9(10H)-anthracenone affects the reaction [[the compound results in increased activity of KCNQ2 protein] which results in increased import of Thallium] (PMID 15634793)
- ezogabine affects the reaction [[the compound results in increased activity of KCNQ2 protein] which results in increased import of Thallium] (PMID 15634793)
- [the compound results in increased activity of KCNQ2 protein] which results in increased import of Thallium (PMID 15634793)
- NCF1 protein affects the transport of the compound (PMID 16280459)
- epoxomicin inhibits the reaction [the compound results in increased secretion of PDYN protein alternative form] (PMID 17670969)
- Amiloride inhibits the reaction [SLC12A4 protein results in increased transport of the compound] (PMID 11703599)
- Barium inhibits the reaction [SLC12A4 protein results in increased transport of the compound] (PMID 11703599)
- Magnesium affects the reaction [SLC12A4 protein results in increased transport of the compound] (PMID 11703599)
- SLC12A4 protein results in increased transport of the compound (PMID 11703599)
- the compound promotes the reaction [SLC22A12 protein results in increased uptake of 2,4-Dichlorophenoxyacetic Acid] (PMID 15284287)
- the compound promotes the reaction [SLC22A12 protein results in increased uptake of Dehydroepiandrosterone Sulfate] (PMID 15284287)
- the compound promotes the reaction [SLC22A12 protein results in increased uptake of p-Aminohippuric Acid] (PMID 15284287)
- the compound promotes the reaction [SLC22A12 protein results in increased uptake of Penicillin G] (PMID 15284287)
- the compound inhibits the reaction [SLC22A3 protein results in increased uptake of Tetraethylammonium] (PMID 10966924)
- Adenosine Triphosphate deficiency inhibits the reaction [TNF protein results in increased transport of the compound] (PMID 10783394)
- Barium inhibits the reaction [TNF protein results in increased transport of the compound] (PMID 10783394)
- chelerythrine inhibits the reaction [TNF protein results in increased transport of the compound] (PMID 10783394)
- Egtazic Acid inhibits the reaction [TNF protein results in increased transport of the compound] (PMID 10783394)
- Quinine inhibits the reaction [TNF protein results in increased transport of the compound] (PMID 10783394)
- TNF protein results in increased transport of the compound (PMID 10783394)
- TRPC6 protein results in increased transport of the compound (PMID 11179201)
- TRPM4 protein results in increased transport of the compound (PMID 17188667)

Effects on cell and tissue processes:
- the compound deficiency results in increased apoptotic process, in Cerebellum, Neurons, Cells, Cultured (PMID 19046382)
- D-Aspartic Acid promotes the reaction [the compound results in increased glutamate secretion], in Cerebral Cortex, Synaptosomes (PMID 25771393)
- Dizocilpine Maleate inhibits the reaction [D-Aspartic Acid promotes the reaction [the compound results in increased glutamate secretion]], in Cerebral Cortex, Synaptosomes (PMID 25771393)
- Dizocilpine Maleate inhibits the reaction [N-Methylaspartate promotes the reaction [the compound results in increased glutamate secretion]], in Cerebral Cortex, Synaptosomes (PMID 25771393)
- N-Methylaspartate promotes the reaction [the compound results in increased glutamate secretion], in Cerebral Cortex, Synaptosomes (PMID 25771393)
- the compound results in increased glutamate secretion, in Cerebral Cortex, Synaptosomes (PMID 25771393)
- Acetylcholine inhibits the reaction [the compound inhibits the reaction [Phenylephrine results in increased positive regulation of artery smooth muscle contraction]], in Mesenteric Artery, Superior (PMID 34271065)
- Acrolein inhibits the reaction [the compound results in increased positive regulation of artery smooth muscle contraction], in Aorta (PMID 34271065)
- Acrolein inhibits the reaction [the compound results in increased positive regulation of artery smooth muscle contraction], in Mesenteric Artery, Superior (PMID 34271065)
- Dietary Fats inhibits the reaction [the compound results in increased positive regulation of artery smooth muscle contraction], in Aorta (PMID 27128347)
- Particulate Matter promotes the reaction [the compound results in increased positive regulation of artery smooth muscle contraction], in Aorta (PMID 27128347)
- the compound results in increased positive regulation of artery smooth muscle contraction, in Aorta (PMID 27128347, 34271065)
- the compound results in increased positive regulation of artery smooth muscle contraction, in Mesenteric Artery, Superior (PMID 34271065)
- [lead acetate results in decreased abundance of the compound] which results in increased positive regulation of cell death, in Erythrocytes (PMID 22033380)
- the compound results in increased positive regulation of dopamine secretion, in Corpus Striatum (PMID 36152728)
- SLC39A14 gene mutant form inhibits the reaction [the compound results in increased positive regulation of dopamine secretion], in Corpus Striatum (PMID 36152728)
- [[Dexamethasone co-treated with 1-Methyl-3-isobutylxanthine co-treated with INS protein co-treated with Indomethacin co-treated with Rosiglitazone co-treated with Triiodothyronine] results in increased positive regulation of large conductance calcium-activated potassium channel activity] which results in increased export of the compound, in Adipose Tissue, White, Cells, Cultured (PMID 27605626)
- [[Dexamethasone co-treated with 1-Methyl-3-isobutylxanthine co-treated with INS protein co-treated with Indomethacin co-treated with Rosiglitazone co-treated with Triiodothyronine] results in increased positive regulation of large conductance calcium-activated potassium channel activity] which results in increased export of the compound, in 3T3-L1 Cells (PMID 27605626)
- the compound results in increased positive regulation of vasoconstriction, in Uterine Artery (PMID 22421449)
- [Atrazine affects potassium ion homeostasis] which results in decreased abundance of the compound, in Kidney (PMID 33960999)
- [Atrazine results in decreased potassium ion homeostasis] which results in decreased abundance of the compound, in Serum (PMID 27112537)
- Lycopene inhibits the reaction [[Atrazine affects potassium ion homeostasis] which results in decreased abundance of the compound], in Kidney (PMID 33960999)
- Lycopene inhibits the reaction [[Atrazine results in decreased potassium ion homeostasis] which results in decreased abundance of the compound], in Serum (PMID 27112537)
- Glucose inhibits the reaction [[the compound affects regulation of membrane potential] which affects the secretion of INS1 protein], in Islets of Langerhans (PMID 9366569)
- the compound affects regulation of membrane potential, in Islets of Langerhans (PMID 9366569)
- [the compound affects regulation of membrane potential] which affects the secretion of INS1 protein, in Islets of Langerhans (PMID 9366569)
- [1-Methyl-3-isobutylxanthine co-treated with Colforsin] inhibits the reaction [[Nicotine results in increased transepithelial transport] which results in increased transport of the compound], in Trachea, Epithelium (PMID 21852683)
- 2-aminoethyl diphenylborinate inhibits the reaction [[Nicotine results in increased transepithelial transport] which results in increased transport of the compound], in Trachea, Epithelium (PMID 21852683)
- 4,4'-Diisothiocyanostilbene-2,2'-Disulfonic Acid inhibits the reaction [[Nicotine results in increased transepithelial transport] which results in increased transport of the compound], in Trachea, Epithelium (PMID 21852683)
- 5-nitro-2-(3-phenylpropylamino)benzoic acid inhibits the reaction [[Nicotine results in increased transepithelial transport] which results in increased transport of the compound], in Trachea, Epithelium (PMID 21852683)
- barium chloride inhibits the reaction [[Nicotine results in increased transepithelial transport] which results in increased transport of the compound], in Trachea, Epithelium (PMID 21852683)
- Bumetanide inhibits the reaction [[Nicotine results in increased transepithelial transport] which results in increased transport of the compound], in Trachea, Epithelium (PMID 21852683)
- Calcimycin inhibits the reaction [[Nicotine results in increased transepithelial transport] which results in increased transport of the compound], in Trachea, Epithelium (PMID 21852683)
- Mecamylamine inhibits the reaction [[Nicotine results in increased transepithelial transport] which results in increased transport of the compound], in Trachea, Epithelium (PMID 21852683)
- methyllycaconitine inhibits the reaction [[Nicotine results in increased transepithelial transport] which results in increased transport of the compound], in Trachea, Epithelium (PMID 21852683)
- [Nicotine results in increased transepithelial transport] which results in increased transport of the compound, in Trachea, Epithelium (PMID 21852683)

Compound: Potassium (MeSH D011188)
